MNXR102998: Phospholipase A2 (phosphatidylethanolamine, n-C14:1) (periplasm)

Reaction: (9E)-tetradecenoic acid + 1-Acyl-sn-glycero-3-phosphoethanolamine (n-C14:1) = Phosphatidylethanolamine (ditetradec-7-enoyl, n-C14:1) + H2O
Mass and charge balanced.
Compounds:
- (9E)-tetradecenoic acid (MNXM1364443; chebi:131381), C14H26O2, charge 0, SMILES CCCC/C=C/CCCCCCCC(=O)O
- 1-Acyl-sn-glycero-3-phosphoethanolamine (n-C14:1) (MNXM6599; biggM:1agpe141), C19H38NO7P, charge 0, SMILES C=CCCCCCCCCCCCC(=O)OCC(O)COP(=O)([O-])OCC[NH3+]
- Phosphatidylethanolamine (ditetradec-7-enoyl, n-C14:1) (MNXM3693; biggM:pe141), C33H62NO8P, charge 0, SMILES CCCCCCC=CCCCCCC(=O)OCC(COP(=O)([O-])OCC[NH3+])OC(=O)CCCCCC=CCCCCCC
- H2O (WATER; mnx:WATER), H2O, charge 0, SMILES [H]O[H]

The same reaction in each source database:
- BiGG PLIPA2E141pp (Phospholipase A2 (phosphatidylethanolamine, n-C14:1) (periplasm)): 1-Acyl-sn-glycero-3-phosphoethanolamine (n-C14:1) + H+ + Tetradecenoate (n-C14:1) = H2O H2O + Phosphatidylethanolamine (ditetradec-7-enoyl, n-C14:1)
